Curated chemical-gene interactions, Comparative Toxicogenomics Database
Organism: Rattus norvegicus

Interactions in context:
- [Diethylstilbestrol results in decreased expression of CYP11A1 protein] which results in decreased abundance of the compound (PMID 23873838)

Effects on cell and tissue processes:
- [daidzein affects hormone metabolic process] which results in decreased abundance of the compound, in Plasma (PMID 39954026)
- [Atorvastatin results in decreased steroid biosynthetic process] which results in decreased abundance of the compound, in Testis (PMID 29574565)
- [Atorvastatin results in decreased steroid biosynthetic process] which results in decreased abundance of the compound, in Adrenal Glands (PMID 29574565)
- [Atorvastatin results in decreased steroid biosynthetic process] which results in decreased abundance of the compound, in Plasma (PMID 29574565)

Compound: 17-alpha-Hydroxyprogesterone (MeSH D019326)
